An enzyme

[Reaction]
D-glycero-beta-D-manno-heptose 7-phosphate + ATP = D-glycero-beta-D-manno-heptose 1,7-bisphosphate + ADP

[Reactions in KEGG]
ATP + D-glycero-beta-D-manno-Heptose 7-phosphate <=> ADP + D-glycero-beta-D-manno-Heptose 1,7-bisphosphate (R05646)

[Substrates]
D-glycero-beta-D-manno-heptose 7-phosphate; ATP

[Products]
D-glycero-beta-D-manno-heptose 1,7-bisphosphate; ADP

[Pathways]
O-Antigen nucleotide sugar biosynthesis (map00541)
Metabolic pathways (map01100)

This enzyme is D-glycero-beta-D-manno-heptose-7-phosphate kinase.
EC 2.7.1.167
Class: Transferases > Transferring phosphorus-containing groups > Phosphotransferases with an alcohol group as acceptor
Systematic name: ATP:D-glycero-beta-D-manno-heptose 7-phosphate 1-phosphotransferase
Also called: heptose 7-phosphate kinase; D-beta-D-heptose 7-phosphotransferase; D-beta-D-heptose-7-phosphate kinase; HldE1 heptokinase; glycero-manno-heptose 7-phosphate kinase; D-beta-D-heptose 7-phosphate kinase/D-beta-D-heptose 1-phosphate adenylyltransferase; hldE (gene name); rfaE (gene name)

[Comment]
The bifunctional protein hldE includes D-glycero-beta-D-manno-heptose-7-phosphate kinase and D-glycero-beta-D-manno-heptose 1-phosphate adenylyltransferase activity (cf. EC 2.7.7.70). The enzyme is involved in biosynthesis of ADP-L-glycero-beta-D-manno-heptose, which is utilized for assembly of the lipopolysaccharide inner core in Gram-negative bacteria. The enzyme selectively produces D-glycero-beta-D-manno-heptose 1,7-bisphosphate [5].

[Orthologs]
D-beta-D-heptose 7-phosphate kinase / D-beta-D-heptose 1-phosphate adenosyltransferase (gmhC, hldE, K03272): E. coli hldE
D-glycero-beta-D-manno-heptose-7-phosphate kinase (rfaE1, K21344)

[History]
EC 2.7.1.167 created 2010

[References]
McArthur F et al. Functional analysis of the glycero-manno-heptose 7-phosphate kinase domain from the bifunctional HldE protein, which is involved in ADP-L-glycero-D-manno-heptose biosynthesis. J Bacteriol 187:5292-300 (2005) PMID:16030223
Kneidinger B et al. Biosynthesis pathway of ADP-L-glycero-beta-D-manno-heptose in Escherichia coli. J Bacteriol 184:363-9 (2002) PMID:11751812
Valvano MA et al. Novel pathways for biosynthesis of nucleotide-activated glycero-manno-heptose precursors of bacterial glycoproteins and cell surface polysaccharides. Microbiology 148:1979-89 (2002) PMID:12101286
Jin UH et al. Molecular cloning and functional expression of the rfaE gene required for lipopolysaccharide biosynthesis in Salmonella typhimurium. Glycoconj J 18:779-87 (2001) PMID:12441667
Wang L et al. Divergence of biochemical function in the HAD superfamily: D-glycero-D-manno-heptose-1,7-bisphosphate phosphatase (GmhB). Biochemistry 49:1072-81 (2010) PMID:20050615
